# MetR regulon

Organism: Bordetella bronchiseptica RB50
Source: RegPrecise 3
Regulator type: Transcription factor
Regulation mode: repressor (activator)
Size: 2 genes in 2 operons
Method: comparative genomics reconstruction; positions are relative to the first gene's start codon

Regulated operons:
Operon metE
  Sites: ATGAATAATACTCAA at -108 (score 5.7); ATGACTATTATTCAT at 0 (score 5.2)
  metE (BB2079): 5-methyltetrahydropteroyltriglutamate--homocysteine methyltransferase (EC 2.1.1.14)
Operon metR
  Sites: ATGAATAATAGTCAT at -176 (score 5.2); TTGAGTATTATTCAT at -68 (score 5.7)
  metR (BB2078): Homocysteine-responsive transcriptional regulator of methionine metabolism, LysR family

Biological process: Methionine biosynthesis
Effector: Homocysteine
Regulator family: LysR
Regulator locus tag: BB2078
Regulog: MetR - Alcaligenaceae
